MNXR205371: reaction in the MetaNetX namespace

Reaction: 3-oxo-(13Z,16Z,19Z)-docosatrienoyl-CoA + H(+) + NADPH = 3(S)-Hydroxy-Docosa-13,16,19-All-Cis-Trienoyl Coenzyme A + NADP(+)
Mass and charge balanced.

The same reaction in each source database:
- VMH HMR_2541: h + Nicotinamide adenine dinucleotide phosphate - reduced + 3-Oxo-Docosa-13,16,19-All-Cis-Trienoyl Coenzyme A => Nicotinamide adenine dinucleotide phosphate + 3(S)-Hydroxy-Docosa-13,16,19-All-Cis-Trienoyl Coenzyme A
